MNXR165830: (S)-2-hydroxy-acid oxidase

Reaction: a 2-oxocarboxylate (MNXM730322) + H2O2 (MNXM732620) = a (2S)-2-hydroxycarboxylate (MNXM732790) + O2 (MNXM735438)
Not balanced or not checked.
Compounds:
- a 2-oxocarboxylate (MNXM730322; chebi:35179), C2O3*, charge -1, SMILES [*]C(=O)C(=O)[O-]
- H2O2 (MNXM732620; chebi:16240), H2O2, charge 0, SMILES [H]OO[H]
- a (2S)-2-hydroxycarboxylate (MNXM732790; chebi:58123), C2H2O3*, charge -1, SMILES [*][C@H](O)C(=O)[O-]
- O2 (MNXM735438; chebi:15379), O2, charge 0, SMILES O=O
EC numbers: 1.1.3.15 ((S)-2-hydroxy-acid oxidase)

The same reaction in each source database:
- Rhea 16789: a (2S)-2-hydroxycarboxylate + O2 = a 2-oxocarboxylate + H2O2
